Source: MetaCyc pathway diagram

Processes:
1. coenzyme A + ATP + anthranilate <=> anthraniloyl-CoA + diphosphate + AMP
   catalysed by: anaerobic aminobenzoate-CoA ligase; aerobic 2-aminobenzoate-CoA ligase type I; benzoate-CoA ligase (anaerobic); aerobic 2-aminobenzoate-CoA ligase type 2; PqsA; RauF; anthranilate-CoA ligase; benzoate-CoA ligase
2. 2 malonyl-CoA + anthraniloyl-CoA + 2 H+ => 3 CO2 + 2-methyl-4-hydroxyquinoline + 3 coenzyme A
   catalysed by: 4-hydroxy-2-methylquinoline synthase complex (AuaE, AuaC, AuaD, AuaB); 4-hydroxy-2-methylquinoline synthase (RauE, RauC, RauD)
3. (2E,6E)-farnesyl diphosphate + 2-methyl-4-hydroxyquinoline => aurachin D + diphosphate
   catalysed by: RauB; AuaA [membrane]
4. O2 + NADPH + aurachin D + H+ => aurachin C + NADP+ + H2O
   catalysed by: AuaF
5. O2 + NAD(P)H + H+ + aurachin C => NAD(P)+ + aurachin C epoxide + H2O
6. aurachin C epoxide => 4-hydroxy-2-methyl-4-[(2E,6E)-3,7,11-trimethyldodeca-2,6,10-trien-1-yl]quinolin-3(4H)-one 1-oxide
7. 4-hydroxy-2-methyl-4-[(2E,6E)-3,7,11-trimethyldodeca-2,6,10-trien-1-yl]quinolin-3(4H)-one 1-oxide => 4-hydroxy-2-methyl-3-oxo-4-farnesyl-3,4-dihydroquinoline-1-oxide
8. NAD(P)H + H+ + 4-hydroxy-2-methyl-3-oxo-4-farnesyl-3,4-dihydroquinoline-1-oxide => NAD(P)+ + 3,4-dihydroxy-2-methyl-4-farnesyl-3H-quinolin-1-ium-1-olate
   catalysed by: AuaH
9. 3,4-dihydroxy-2-methyl-4-farnesyl-3H-quinolin-1-ium-1-olate => aurachin B + H2O
10. NAD(P)H + H+ + O2 + aurachin B => H2O + NAD(P)+ + aurachin B epoxide
   catalysed by: AuaJ
11. aurachin B epoxide => aurachin A
   catalysed by: AuaI

This is the pathway aurachin A, B, C and D biosynthesis

Identifier: PWY-7407
